MNXR103572: Glutathione Transferase

Reaction: glutathione + L-dopaquinone = 5-S-glutathionyl-L-DOPA
Mass and charge balanced.
Compounds:
- glutathione (MNXM490899; chebi:57925), C10H16N3O6S, charge -1, SMILES [NH3+][C@@H](CCC(=O)N[C@@H](CS)C(=O)NCC(=O)[O-])C(=O)[O-]
- L-dopaquinone (MNXM729106; chebi:57924), C9H9NO4, charge 0, SMILES [NH3+][C@@H](CC1=CC(=O)C(=O)C=C1)C(=O)[O-]
- 5-S-glutathionyl-L-DOPA (MNXM730975; biggM:CE5026), C19H25N4O10S, charge -1, SMILES [NH3+]C(CC1=CC(SC[C@H](NC(=O)CC[C@H]([NH3+])C(=O)[O-])C(=O)NCC(=O)[O-])=C(O)C(O)=C1)C(=O)[O-]

The same reaction in each source database:
- BiGG RE1916C (Glutathione Transferase): 5-S-glutathionyl-L-DOPA = Reduced glutathione + L-dopaquinone
- BiGG RE1916X (RE1916): 5-S-glutathionyl-L-DOPA = L-dopaquinone + Reduced glutathione
- VMH RE1916C: Reduced glutathione + L-dopaquinone => 5-S-glutathionyl-L-DOPA
- VMH RE1916X: Reduced glutathione + L-dopaquinone => 5-S-glutathionyl-L-DOPA
